Reaction: 3beta-hydroxysteroid:NADP+ oxidoreductase
KEGG reaction R04344

[Equation]
5alpha-Androstan-3beta,17beta-diol + NADP+ <=> Dihydrotestosterone + NADPH + H+

[Compounds]
* NADPH (C00005, C21H30N7O17P3)
* NADP+ (C00006, C21H29N7O17P3)
* H+ (C00080, H)
* Dihydrotestosterone (C03917, C19H30O2)
* 5alpha-Androstan-3beta,17beta-diol (C12525, C19H32O2)

[Substrate-product pairs]
* NADPH / NADP+ (RC00001)
* Dihydrotestosterone / 5alpha-Androstan-3beta,17beta-diol (RC00144)

[Enzymes]
* 3beta(or 20alpha)-hydroxysteroid dehydrogenase (EC 1.1.1.210)

[Cross-references]
* RHEA: 16300
